Organism: Sebaldella termitidis (strain ATCC 33386 / NCTC 11300)

Member: Phosphate propanoyltransferase, gene pduL (Sterm_1046), UniProt D1AFM9, EC 2.3.1.222
  propanoyl-CoA + phosphate = propanoyl phosphate + CoA [RHEA:28046]
  Cofactors: Zn(2+)
  Location: Bacterial microcompartment
  Function: Involved in 1,2-propanediol (1,2-PD) utilization within the bacterial microcompartment (BMC) dedicated to 1,2-PD degradation by catalyzing the conversion of propanoyl-CoA to propanoyl-phosphate.

Pathway: 1,2-propanediol degradation (polyol metabolism) in Sebaldella termitidis (strain ATCC 33386 / NCTC 11300).
